Macrocephaly, dysmorphic facies, and psychomotor retardation
KEGG disease H02298
Category: Congenital malformation

Macrocephaly, dysmorphic facies, and psychomotor retardation (MDFPMR) is a rare autosomal recessive overgrowth syndrome. HERC1 mutations in individuals with MDFPMR have been reported. HERC1 is believed to be involved in intracellular membrane trafficking and ubiquitinization. It is also presumed to play a regulatory role in the mTOR pathway.

Genes:
- HERC1 (HECT and RLD domain containing E3 ubiquitin protein ligase family member 1)

Pathways:
- Ubiquitin mediated proteolysis (hsa04120)

Classification:
- Human diseases in ICD-11 classification > 20 Developmental anomalies > Multiple developmental anomalies or syndromes > LD2C  Overgrowth syndromes

Cross-references:
- ICD-11: LD2C
- OMIM: 617011

References:
- Aggarwal S et al. A splice site mutation in HERC1 leads to syndromic intellectual disability with macrocephaly and facial dysmorphism: Further delineation of the phenotypic spectrum. Am J Med Genet A 170:1868-73 (2016) doi:10.1002/ajmg.a.37654
- Ortega-Recalde O et al. Biallelic HERC1 mutations in a syndromic form of overgrowth and intellectual disability. Clin Genet 88:e1-3 (2015) doi:10.1111/cge.12634
